A compound

## Reactions
  this compound + NADP+ <=> Perakine + NADPH + H+ (R09806, EC 1.1.1.317)

Name of this compound: Raucaffrinoline
KEGG compound C19931
